H1f5 (MGI:MGI:1861461)
Organism: Mus musculus
Type: Gene Ontology causal activity model

Annotated activities:
- H1f5 has DNA binding [direct assay: PMID 9182532]
- H1f5 acts causally upstream of or within muscle organ development [physical interaction: PMID 15192231]
- H1f5 has protein binding; input Msx1 [physical interaction: PMID 15192231]